Glycogen biosynthesis in Bifidobacterium longum (strain NCC 2705)

Class: Glycan biosynthesis

Member: 1,4-alpha-glucan branching enzyme GlgB, gene glgB (BL0999), UniProt Q8G5L0, EC 2.4.1.18
  Transfers a segment of a (1->4)-alpha-D-glucan chain to a primary hydroxy group in a similar glucan chain.
  Function: Catalyzes the formation of the alpha-1,6-glucosidic linkages in glycogen by scission of a 1,4-alpha-linked oligosaccharide from growing alpha-1,4-glucan chains and the subsequent attachment of the oligosaccharide to the alpha-1,6 position.
  Evidence for the pathway: by sequence model
Member: Glucose-1-phosphate adenylyltransferase, gene glgC (BL0866), UniProt Q8G5Y5, EC 2.7.7.27
  alpha-D-glucose 1-phosphate + ATP + H(+) = ADP-alpha-D-glucose + diphosphate [RHEA:12120]
  Function: Involved in the biosynthesis of ADP-glucose, a building block required for the elongation reactions to produce glycogen. Catalyzes the reaction between ATP and alpha-D-glucose 1-phosphate (G1P) to produce pyrophosphate and ADP-Glc.
  Evidence for the pathway: by sequence model
